pantoate--beta-alanine ligase (AMP-forming)
Rhea reaction RHEA:10912 (part 1 of 2)

Enzyme classification: EC 6.3.2.1, pantoate--beta-alanine ligase (AMP-forming)
Equation: (R)-pantoate + beta-alanine + ATP = (R)-pantothenate + AMP + diphosphate + H(+)
Left side:
- (R)-pantoate: CHEBI:15980; formula C6H11O4, charge -1; SMILES CC(C)(CO)[C@@H](O)C(=O)[O-]
- beta-alanine [β-alanine zwitterion]: CHEBI:57966; formula C3H7NO2, charge 0; SMILES [NH3+]CCC(=O)[O-]
- ATP [ATP(4−)]: CHEBI:30616; formula C10H12N5O13P3, charge -4; SMILES Nc1ncnc2c1ncn2[C@@H]1O[C@H](COP(=O)([O-])OP(=O)([O-])OP(=O)([O-])[O-])[C@@H](O)[C@H]1O
Right side:
- (R)-pantothenate: CHEBI:29032; formula C9H16NO5, charge -1; SMILES CC(C)(CO)[C@@H](O)C(=O)NCCC(=O)[O-]
- AMP [adenosine 5'-monophosphate(2−)]: CHEBI:456215; formula C10H12N5O7P, charge -2; SMILES Nc1ncnc2c1ncn2[C@@H]1O[C@H](COP(=O)([O-])[O-])[C@@H](O)[C@H]1O
- diphosphate [diphosphate(3−)]: CHEBI:33019; formula HO7P2, charge -3; SMILES O=P([O-])([O-])OP(=O)([O-])O
- H(+) [hydron]: CHEBI:15378; formula H, charge 1; SMILES [H+]
Reaction SMILES (left to right): CC(C)(CO)[C@@H](O)C(=O)[O-].[NH3+]CCC(=O)[O-].NC1=NC=NC2=C1N=CN2[C@@H]1O[C@H](COP(=O)([O-])OP(=O)([O-])OP(=O)([O-])[O-])[C@@H](O)[C@H]1O>>CC(C)(CO)[C@@H](O)C(=O)NCCC(=O)[O-].NC1=NC=NC2=C1N=CN2[C@@H]1O[C@H](COP(=O)([O-])[O-])[C@@H](O)[C@H]1O.O=P([O-])([O-])OP(=O)([O-])O.[H+]
Status: approved, chemically balanced.
Gene Ontology function: GO:0004592 pantoate-beta-alanine ligase activity
Cross-references: EcoCyc PANTOATE-BETA-ALANINE-LIG-RXN; MetaCyc PANTOATE-BETA-ALANINE-LIG-RXN; KEGG R02473

Enzymes curated in Swiss-Prot (564 proteins, 560 organisms):
- Arabidopsis thaliana (Mouse-ear cress): At5g48840, Pantoate--beta-alanine ligase (Q9FKB3; experimental; PMID:17040917)
- Corynebacterium glutamicum (strain ATCC 13032 / DSM 20300 / JCM 1318 / BCRC 11384 / CCUG 27702 / LMG 3730 / NBRC 12168 / NCIMB 10025 / NRRL B-2784 / 534): panC, Pantothenate synthetase (Q9X713; experimental; PMID:10223988)
- Mycobacterium tuberculosis (strain ATCC 25618 / H37Rv): panC, Pantothenate synthetase (P9WIL5; experimental; PMID:12717031)
- Acaryochloris marina (strain MBIC 11017): panC/cmk, Bifunctional pantoate ligase/cytidylate kinase (B0C6S1; by sequence model)
- Acetivibrio thermocellus (strain ATCC 27405 / DSM 1237 / JCM 9322 / NBRC 103400 / NCIMB 10682 / NRRL B-4536 / VPI 7372) (Clostridium thermocellum): panC, Pantothenate synthetase (A3DDV6; by sequence model)
- Acidiphilium cryptum (strain JF-5): panC, Pantothenate synthetase (A5FVZ7; by sequence model)
- Acidithiobacillus ferrooxidans (strain ATCC 23270 / DSM 14882 / CIP 104768 / NCIMB 8455) (Ferrobacillus ferrooxidans (strain ATCC 23270)): panC, Pantothenate synthetase (B7JBM7; by sequence model)
- Acidithiobacillus ferrooxidans (strain ATCC 53993 / BNL-5-31) (Leptospirillum ferrooxidans (ATCC 53993)): panC, Pantothenate synthetase (B5ES06; by sequence model)
- Acidobacterium capsulatum (strain ATCC 51196 / DSM 11244 / BCRC 80197 / JCM 7670 / NBRC 15755 / NCIMB 13165 / 161): panC, Pantothenate synthetase (C1F8U3; by sequence model)
- Acidothermus cellulolyticus (strain ATCC 43068 / DSM 8971 / 11B): panC, Pantothenate synthetase (A0LRC5; by sequence model)
- Acidovorax ebreus (strain TPSY) (Diaphorobacter sp. (strain TPSY)): panC, Pantothenate synthetase (B9MEY7; by sequence model)
- Acidovorax sp. (strain JS42): panC, Pantothenate synthetase (A1WBI8; by sequence model)
- Acinetobacter baumannii (strain AB0057): panC, Pantothenate synthetase (B7I683; by sequence model)
- Acinetobacter baumannii (strain AB307-0294): panC, Pantothenate synthetase (B7H010; by sequence model)
- Acinetobacter baumannii (strain ACICU): panC, Pantothenate synthetase (B2HTG5; by sequence model)
- Acinetobacter baumannii (strain ATCC 17978 / DSM 105126 / CIP 53.77 / LMG 1025 / NCDC KC755 / 5377): panC, Pantothenate synthetase (A3M294; by sequence model)
- Acinetobacter baumannii (strain AYE): panC, Pantothenate synthetase (B0V5P7; by sequence model)
- Acinetobacter baumannii (strain SDF): panC, Pantothenate synthetase (B0VKK3; by sequence model)
- Acinetobacter baylyi (strain ATCC 33305 / BD413 / ADP1): panC, Pantothenate synthetase (Q6F855; by sequence model)
- Aeromonas hydrophila subsp. hydrophila (strain ATCC 7966 / DSM 30187 / BCRC 13018 / CCUG 14551 / JCM 1027 / KCTC 2358 / NCIMB 9240 / NCTC 8049): panC, Pantothenate synthetase (A0KP08; by sequence model)
- Aeromonas salmonicida (strain A449): panC, Pantothenate synthetase (A4SJ60; by sequence model)
- Agrobacterium fabrum (strain C58 / ATCC 33970) (Agrobacterium tumefaciens (strain C58)): panC, Pantothenate synthetase (Q8UA92; by sequence model)
- Akkermansia muciniphila (strain ATCC BAA-835 / DSM 22959 / JCM 33894 / BCRC 81048 / CCUG 64013 / CIP 107961 / Muc): panC, Pantothenate synthetase (B2UND0; by sequence model)
- Albidiferax ferrireducens (strain ATCC BAA-621 / DSM 15236 / T118) (Rhodoferax ferrireducens): panC, Pantothenate synthetase (Q21U08; by sequence model)
- Alcanivorax borkumensis (strain ATCC 700651 / DSM 11573 / NCIMB 13689 / SK2): panC, Pantothenate synthetase (Q0VSR4; by sequence model)
- Aliarcobacter butzleri (strain RM4018) (Arcobacter butzleri): panC, Pantothenate synthetase (A8ERB8; by sequence model)
- Aliivibrio fischeri (strain ATCC 700601 / ES114) (Vibrio fischeri): panC, Pantothenate synthetase (Q5E2T1; by sequence model)
- Aliivibrio fischeri (strain MJ11) (Vibrio fischeri): panC, Pantothenate synthetase (B5FB06; by sequence model)
- Aliivibrio salmonicida (strain LFI1238) (Vibrio salmonicida (strain LFI1238)): panC, Pantothenate synthetase (B6ELE2; by sequence model)
- Alkalilimnicola ehrlichii (strain ATCC BAA-1101 / DSM 17681 / MLHE-1): panC, Pantothenate synthetase (Q0AB68; by sequence model)
- Alteromonas mediterranea (strain DSM 17117 / CIP 110805 / LMG 28347 / Deep ecotype): panC1, Pantothenate synthetase (B4RYN9; by sequence model)
- Anaeromyxobacter dehalogenans (strain 2CP-C): panC, Pantothenate synthetase (Q2IFU3; by sequence model)
- Anaplasma marginale (strain St. Maries): panC, Pantothenate synthetase (Q5P9T3; by sequence model)
- Aquifex aeolicus (strain VF5): panC, Pantothenate synthetase (O67891; by sequence model)
- Aromatoleum aromaticum (strain DSM 19018 / LMG 30748 / EbN1) (Azoarcus sp. (strain EbN1)): panC, Pantothenate synthetase (Q5NXQ2; by sequence model)
- Arthrobacter sp. (strain FB24): panC, Pantothenate synthetase (A0JR91; by sequence model)
- Azoarcus olearius: panC, Pantothenate synthetase (A1KAA6; by sequence model)
- Azobacteroides pseudotrichonymphae genomovar. CFP2: panC, Pantothenate synthetase (B6YS28; by sequence model)
- Azotobacter vinelandii (strain DJ / ATCC BAA-1303): panC, Pantothenate synthetase (C1DFJ9; by sequence model)
- Bacillus anthracis: panC, Pantothenate synthetase (Q81ST2; by sequence model)
- Bacillus anthracis (strain A0248): panC, Pantothenate synthetase (C3P5R0; by sequence model)
- Bacillus anthracis (strain CDC 684 / NRRL 3495): panC, Pantothenate synthetase (C3L8P9; by sequence model)
- Bacillus cereus (strain 03BB102): panC, Pantothenate synthetase (C1EN37; by sequence model)
- Bacillus cereus (strain AH187): panC, Pantothenate synthetase (B7HL54; by sequence model)
- Bacillus cereus (strain AH820): panC, Pantothenate synthetase (B7JHQ7; by sequence model)
- Bacillus cereus (strain ATCC 10987 / NRS 248): panC, Pantothenate synthetase (Q73AV3; by sequence model)
- Bacillus cereus (strain ATCC 14579 / DSM 31 / CCUG 7414 / JCM 2152 / NBRC 15305 / NCIMB 9373 / NCTC 2599 / NRRL B-3711): panC, Pantothenate synthetase (Q81FN6; by sequence model)
- Bacillus cereus (strain B4264): panC, Pantothenate synthetase (B7HHU4; by sequence model)
- Bacillus cereus (strain G9842): panC, Pantothenate synthetase (B7IPB8; by sequence model)
- Bacillus cereus (strain Q1): panC, Pantothenate synthetase (B9IVR2; by sequence model)
- Bacillus cereus (strain ZK / E33L): panC, Pantothenate synthetase (Q63DJ2; by sequence model)
- Bacillus cytotoxicus (strain DSM 22905 / CIP 110041 / 391-98 / NVH 391-98): panC, Pantothenate synthetase (A7GN77; by sequence model)
- Bacillus licheniformis (strain ATCC 14580 / DSM 13 / JCM 2505 / CCUG 7422 / NBRC 12200 / NCIMB 9375 / NCTC 10341 / NRRL NRS-1264 / Gibson 46): panC, Pantothenate synthetase (Q65I57; by sequence model)
- Bacillus mycoides (strain KBAB4) (Bacillus weihenstephanensis): panC, Pantothenate synthetase (A9VMF0; by sequence model)
- Bacillus pumilus (strain SAFR-032): panC, Pantothenate synthetase (A8FEH6; by sequence model)
- Bacillus subtilis (strain 168): panC, Pantothenate synthetase (P52998; by sequence model)
- Bacillus thuringiensis (strain Al Hakam): panC, Pantothenate synthetase (A0RBZ3; by sequence model)
- Bacillus thuringiensis subsp. konkukian (strain 97-27): panC, Pantothenate synthetase (Q6HL15; by sequence model)
- Bacillus velezensis (strain DSM 23117 / BGSC 10A6 / LMG 26770 / FZB42) (Bacillus amyloliquefaciens subsp. plantarum): panC, Pantothenate synthetase (A7Z5Z3; by sequence model)
- Bacteroides fragilis (strain ATCC 25285 / DSM 2151 / CCUG 4856 / JCM 11019 / LMG 10263 / NCTC 9343 / Onslow / VPI 2553 / EN-2): panC, Pantothenate synthetase (Q5LGS1; by sequence model)
- Bacteroides fragilis (strain YCH46): panC, Pantothenate synthetase (Q64XM3; by sequence model)
- Bacteroides thetaiotaomicron (strain ATCC 29148 / DSM 2079 / JCM 5827 / CCUG 10774 / NCTC 10582 / VPI-5482 / E50): panC, Pantothenate synthetase (Q89ZR8; by sequence model)
- Bartonella bacilliformis (strain ATCC 35685 / KC583 / Herrer 020/F12,63): panC, Pantothenate synthetase (A1US39; by sequence model)
- Bartonella henselae (strain ATCC 49882 / DSM 28221 / CCUG 30454 / Houston 1) (Rochalimaea henselae): panC, Pantothenate synthetase (Q6G456; by sequence model)
- Bartonella quintana (strain Toulouse) (Rochalimaea quintana): panC, Pantothenate synthetase (Q6G079; by sequence model)
- Bartonella tribocorum (strain DSM 28219 / CCUG 45778 / CIP 105476 / IBS 506): panC, Pantothenate synthetase (A9IRN9; by sequence model)
- Baumannia cicadellinicola subsp. Homalodisca coagulata: panC, Pantothenate synthetase (Q1LTN0; by sequence model)
- Bdellovibrio bacteriovorus (strain ATCC 15356 / DSM 50701 / NCIMB 9529 / HD100): panC, Pantothenate synthetase (Q6MHI2; by sequence model)
- Bordetella avium (strain 197N): panC, Pantothenate synthetase (Q2KUK2; by sequence model)
- Bordetella bronchiseptica (strain ATCC BAA-588 / NCTC 13252 / RB50) (Alcaligenes bronchisepticus): panC, Pantothenate synthetase (Q7WF42; by sequence model)
- Bordetella parapertussis (strain 12822 / ATCC BAA-587 / NCTC 13253): panC, Pantothenate synthetase (Q7W3R4; by sequence model)
- Bordetella pertussis (strain Tohama I / ATCC BAA-589 / NCTC 13251): panC, Pantothenate synthetase (Q7VSV1; by sequence model)
- Bordetella petrii (strain ATCC BAA-461 / DSM 12804 / CCUG 43448 / CIP 107267 / Se-1111R): panC, Pantothenate synthetase (A9I1G8; by sequence model)
- Bradyrhizobium diazoefficiens (strain JCM 10833 / BCRC 13528 / IAM 13628 / NBRC 14792 / USDA 110): panC2, Pantothenate synthetase 2 (Q89JV7; by sequence model); panC1, Pantothenate synthetase 1 (Q9AMR9; by sequence model)
- Bradyrhizobium sp. (strain BTAi1 / ATCC BAA-1182): panC, Pantothenate synthetase (A5EKW3; by sequence model)
- Brucella abortus (strain 2308): panC, Pantothenate synthetase (Q2YPI2; by sequence model)
- Brucella abortus (strain S19): panC, Pantothenate synthetase (B2S9H8; by sequence model)
- Brucella abortus biovar 1 (strain 9-941): panC, Pantothenate synthetase (Q57F30; by sequence model)
- Brucella anthropi (strain ATCC 49188 / DSM 6882 / CCUG 24695 / JCM 21032 / LMG 3331 / NBRC 15819 / NCTC 12168 / Alc 37) (Ochrobactrum anthropi): panC, Pantothenate synthetase (A6WW03; by sequence model)
- Brucella canis (strain ATCC 23365 / NCTC 10854 / RM-666): panC, Pantothenate synthetase (A9M8B2; by sequence model)
- Brucella melitensis biotype 1 (strain ATCC 23456 / CCUG 17765 / NCTC 10094 / 16M): panC, Pantothenate synthetase (Q8YFC9; by sequence model)
- Brucella melitensis biotype 2 (strain ATCC 23457): panC, Pantothenate synthetase (C0RH45; by sequence model)
- Brucella ovis (strain ATCC 25840 / 63/290 / NCTC 10512): panC, Pantothenate synthetase (A5VNS0; by sequence model)
- Brucella suis (strain ATCC 23445 / NCTC 10510): panC, Pantothenate synthetase (B0CJW0; by sequence model)
- Brucella suis biovar 1 (strain 1330): panC, Pantothenate synthetase (Q8G2J0; by sequence model)
- Buchnera aphidicola subsp. Acyrthosiphon pisum (strain 5A): panC, Pantothenate synthetase (B8D8Z5; by sequence model)
- Buchnera aphidicola subsp. Acyrthosiphon pisum (strain APS) (Acyrthosiphon pisum symbiotic bacterium): panC, Pantothenate synthetase (P57292; by sequence model)
- Buchnera aphidicola subsp. Acyrthosiphon pisum (strain Tuc7): panC, Pantothenate synthetase (B8D7A0; by sequence model)
- Buchnera aphidicola subsp. Schizaphis graminum (strain Sg): panC, Pantothenate synthetase (Q8K9U7; by sequence model)
- Burkholderia ambifaria (strain ATCC BAA-244 / DSM 16087 / CCUG 44356 / LMG 19182 / AMMD) (Burkholderia cepacia (strain AMMD)): panC, Pantothenate synthetase (Q0BCS8; by sequence model)
- Burkholderia ambifaria (strain MC40-6): panC, Pantothenate synthetase (B1YUT9; by sequence model)
- Burkholderia cenocepacia (strain ATCC BAA-245 / DSM 16553 / LMG 16656 / NCTC 13227 / J2315 / CF5610) (Burkholderia cepacia (strain J2315)): panC, Pantothenate synthetase (B4E8E5; by sequence model)
- Burkholderia cenocepacia (strain HI2424): panC, Pantothenate synthetase (A0K9L5; by sequence model)
- Burkholderia lata (strain ATCC 17760 / DSM 23089 / LMG 22485 / NCIMB 9086 / R18194 / 383): panC, Pantothenate synthetase (Q39DU9; by sequence model)
- Burkholderia mallei (strain ATCC 23344): panC, Pantothenate synthetase (Q62LE7; by sequence model)
- Burkholderia mallei (strain NCTC 10229): panC, Pantothenate synthetase (A2SAF0; by sequence model)
- Burkholderia mallei (strain NCTC 10247): panC, Pantothenate synthetase (A3MLN2; by sequence model)
- Burkholderia mallei (strain SAVP1): panC, Pantothenate synthetase (A1V5W8; by sequence model)
- Burkholderia multivorans (strain ATCC 17616 / 249): panC, Pantothenate synthetase (A9AHJ3; by sequence model)
- Burkholderia orbicola (strain AU 1054): panC, Pantothenate synthetase (Q1BUH1; by sequence model)
- Burkholderia orbicola (strain MC0-3): panC, Pantothenate synthetase (B1JWS8; by sequence model)
- Burkholderia pseudomallei (strain 1106a): panC, Pantothenate synthetase (A3NSK8; by sequence model)
- Burkholderia pseudomallei (strain 1710b): panC, Pantothenate synthetase (Q3JUY8; by sequence model)
- Burkholderia pseudomallei (strain 668): panC, Pantothenate synthetase (A3N6X2; by sequence model)
- Burkholderia pseudomallei (strain K96243): panC, Pantothenate synthetase (Q63W97; by sequence model)
- Burkholderia thailandensis (strain ATCC 700388 / DSM 13276 / CCUG 48851 / CIP 106301 / E264): panC, Pantothenate synthetase (Q2T095; by sequence model)
- Burkholderia vietnamiensis (strain G4 / LMG 22486) (Burkholderia cepacia (strain R1808)): panC, Pantothenate synthetase (A4JGX1; by sequence model)
- Caldicellulosiruptor bescii (strain ATCC BAA-1888 / DSM 6725 / KCTC 15123 / Z-1320) (Anaerocellum thermophilum): panC, Pantothenate synthetase (B9ML77; by sequence model)
- Caldicellulosiruptor saccharolyticus (strain ATCC 43494 / DSM 8903 / Tp8T 6331): panC, Pantothenate synthetase (A4XMZ3; by sequence model)
- Campylobacter concisus (strain 13826): panC, Pantothenate synthetase (A7ZE20; by sequence model)
- Campylobacter curvus (strain 525.92): panC, Pantothenate synthetase (A7GZE9; by sequence model)
- Campylobacter fetus subsp. fetus (strain 82-40): panC, Pantothenate synthetase (A0RQM8; by sequence model)
- Campylobacter hominis (strain ATCC BAA-381 / DSM 21671 / CCUG 45161 / LMG 19568 / NCTC 13146 / CH001A): panC, Pantothenate synthetase (A7I0P8; by sequence model)
- Campylobacter jejuni (strain RM1221): panC, Pantothenate synthetase (Q5HWH4; by sequence model)
- Campylobacter jejuni subsp. doylei (strain ATCC BAA-1458 / RM4099 / 269.97): panC, Pantothenate synthetase (A7H575; by sequence model)
- Campylobacter jejuni subsp. jejuni serotype O:2 (strain ATCC 700819 / NCTC 11168): panC, Pantothenate synthetase (Q9PIK2; by sequence model)
- Campylobacter jejuni subsp. jejuni serotype O:23/36 (strain 81-176): panC, Pantothenate synthetase (A1VY17; by sequence model)
- Campylobacter jejuni subsp. jejuni serotype O:6 (strain 81116 / NCTC 11828): panC, Pantothenate synthetase (A8FK86; by sequence model)
- Carboxydothermus hydrogenoformans (strain ATCC BAA-161 / DSM 6008 / Z-2901): panC, Pantothenate synthetase (Q3A9L1; by sequence model)
- Caulobacter vibrioides (strain ATCC 19089 / CIP 103742 / CB 15) (Caulobacter crescentus): panC, Pantothenate synthetase (Q9A6C8; by sequence model)
- Cellvibrio japonicus (strain Ueda107) (Pseudomonas fluorescens subsp. cellulosa): panC, Pantothenate synthetase (B3PCR5; by sequence model)
- Cereibacter sphaeroides (strain ATCC 17023 / DSM 158 / JCM 6121 / CCUG 31486 / LMG 2827 / NBRC 12203 / NCIMB 8253 / ATH 2.4.1.) (Rhodobacter sphaeroides): panC, Pantothenate synthetase (Q3J5N0; by sequence model)
- Cereibacter sphaeroides (strain ATCC 17029 / ATH 2.4.9) (Rhodobacter sphaeroides): panC, Pantothenate synthetase (A3PGQ3; by sequence model)
- Cereibacter sphaeroides (strain KD131 / KCTC 12085) (Rhodobacter sphaeroides): panC, Pantothenate synthetase (B9KLD3; by sequence model)
- Chelativorans sp. (strain BNC1): panC, Pantothenate synthetase (Q11F81; by sequence model)
- Chlorobaculum parvum (strain DSM 263 / NCIMB 8327) (Chlorobium vibrioforme subsp. thiosulfatophilum): panC, Pantothenate synthetase (B3QM10; by sequence model)
- Chlorobaculum tepidum (strain ATCC 49652 / DSM 12025 / NBRC 103806 / TLS) (Chlorobium tepidum): panC, Pantothenate synthetase (Q8KBY5; by sequence model)
- Chlorobium chlorochromatii (strain CaD3): panC, Pantothenate synthetase (Q3APW7; by sequence model)
- Chlorobium limicola (strain DSM 245 / NBRC 103803 / 6330): panC, Pantothenate synthetase (B3EH07; by sequence model)
- Chlorobium luteolum (strain DSM 273 / BCRC 81028 / 2530) (Pelodictyon luteolum): panC, Pantothenate synthetase (Q3B2E3; by sequence model)
- Chlorobium phaeobacteroides (strain BS1): panC, Pantothenate synthetase (B3EMN7; by sequence model)
- Chlorobium phaeobacteroides (strain DSM 266 / SMG 266 / 2430): panC, Pantothenate synthetase (A1BDY2; by sequence model)
- Chlorobium phaeovibrioides (strain DSM 265 / 1930) (Prosthecochloris vibrioformis (strain DSM 265)): panC, Pantothenate synthetase (A4SG25; by sequence model)
- Chloroflexus aggregans (strain MD-66 / DSM 9485): panC, Pantothenate synthetase (B8G643; by sequence model)
- Chloroflexus aurantiacus (strain ATCC 29364 / DSM 637 / Y-400-fl): panC, Pantothenate synthetase (B9LIH9; by sequence model)
- Chloroflexus aurantiacus (strain ATCC 29366 / DSM 635 / J-10-fl): panC, Pantothenate synthetase (A9WFR6; by sequence model)
- Chloroherpeton thalassium (strain ATCC 35110 / GB-78): panC, Pantothenate synthetase (B3QSB4; by sequence model)
- Christiangramia forsetii (strain DSM 17595 / CGMCC 1.15422 / KT0803) (Gramella forsetii): panC, Pantothenate synthetase (A0M787; by sequence model)
- Chromobacterium violaceum (strain ATCC 12472 / DSM 30191 / JCM 1249 / CCUG 213 / NBRC 12614 / NCIMB 9131 / NCTC 9757 / MK): panC, Pantothenate synthetase (Q7NXJ0; by sequence model)
- Chromohalobacter israelensis (strain ATCC BAA-138 / DSM 3043 / CIP 106854 / NCIMB 13768 / 1H11) (Chromohalobacter salexigens): panC, Pantothenate synthetase (Q1QSZ8; by sequence model)
- Citrifermentans bemidjiense (strain ATCC BAA-1014 / DSM 16622 / JCM 12645 / Bem) (Geobacter bemidjiensis): panC, Pantothenate synthetase (B5E845; by sequence model)
- Clostridioides difficile (strain 630) (Peptoclostridium difficile): panC, Pantothenate synthetase (Q18C33; by sequence model)
- Clostridium acetobutylicum (strain ATCC 824 / DSM 792 / JCM 1419 / IAM 19013 / LMG 5710 / NBRC 13948 / NRRL B-527 / VKM B-1787 / 2291 / W): panC, Pantothenate synthetase (Q97F38; by sequence model)
- Clostridium botulinum (strain 657 / Type Ba4): panC, Pantothenate synthetase (C3L034; by sequence model)
- Clostridium botulinum (strain ATCC 19397 / Type A): panC, Pantothenate synthetase (A7FR59; by sequence model)
- Clostridium botulinum (strain Kyoto / Type A2): panC, Pantothenate synthetase (C1FS96; by sequence model)
- Clostridium botulinum (strain Langeland / NCTC 10281 / Type F): panC, Pantothenate synthetase (A7GAI5; by sequence model)
- Clostridium botulinum (strain Loch Maree / Type A3): panC, Pantothenate synthetase (B1KUY6; by sequence model)
- Clostridium botulinum (strain Okra / Type B1): panC, Pantothenate synthetase (B1IEL5; by sequence model)
- Clostridium novyi (strain NT): panC, Pantothenate synthetase (A0PXQ4; by sequence model)
- Colwellia psychrerythraea (strain 34H / ATCC BAA-681) (Vibrio psychroerythus): panC, Pantothenate synthetase (Q47W59; by sequence model)
- Coprothermobacter proteolyticus (strain ATCC 35245 / DSM 5265 / OCM 4 / BT): panC, Pantothenate synthetase (B5Y863; by sequence model)
- Corynebacterium diphtheriae (strain ATCC 700971 / NCTC 13129 / Biotype gravis): panC, Pantothenate synthetase (Q6NEB8; by sequence model)
- Corynebacterium efficiens (strain DSM 44549 / YS-314 / AJ 12310 / JCM 11189 / NBRC 100395): panC, Pantothenate synthetase (Q8FUA6; by sequence model)
- Corynebacterium glutamicum (strain R): panC, Pantothenate synthetase (A4QAA5; by sequence model)
- Corynebacterium jeikeium (strain K411): panC, Pantothenate synthetase (Q4JXL9; by sequence model)
- Coxiella burnetii (strain CbuG_Q212) (Coxiella burnetii (strain Q212)): panC, Pantothenate synthetase (B6J1Q4; by sequence model)
- Coxiella burnetii (strain CbuK_Q154) (Coxiella burnetii (strain Q154)): panC, Pantothenate synthetase (B6J9H9; by sequence model)
- Coxiella burnetii (strain Dugway 5J108-111): panC, Pantothenate synthetase (A9KEG8; by sequence model)
- Coxiella burnetii (strain RSA 331 / Henzerling II): panC, Pantothenate synthetase (A9NBP1; by sequence model)
- Coxiella burnetii (strain RSA 493 / Nine Mile phase I): panC, Pantothenate synthetase (Q83EA3; by sequence model)
- Cronobacter sakazakii (strain ATCC BAA-894) (Enterobacter sakazakii): panC, Pantothenate synthetase (A7MGP7; by sequence model)
- Cupriavidus metallidurans (strain ATCC 43123 / DSM 2839 / NBRC 102507 / CH34) (Ralstonia metallidurans): panC, Pantothenate synthetase (Q1LJM9; by sequence model)
- Cupriavidus necator (strain ATCC 17699 / DSM 428 / KCTC 22496 / NCIMB 10442 / H16 / Stanier 337) (Ralstonia eutropha): panC, Pantothenate synthetase (Q0K7I6; by sequence model)
- Cupriavidus pinatubonensis (strain JMP 134 / LMG 1197) (Cupriavidus necator (strain JMP 134)): panC, Pantothenate synthetase (Q474Y3; by sequence model)
- Cupriavidus taiwanensis (strain DSM 17343 / BCRC 17206 / CCUG 44338 / CIP 107171 / LMG 19424 / R1) (Ralstonia taiwanensis (strain LMG 19424)): panC, Pantothenate synthetase (B3R684; by sequence model)
- Cytophaga hutchinsonii (strain ATCC 33406 / DSM 1761 / CIP 103989 / NBRC 15051 / NCIMB 9469 / D465): panC, Pantothenate synthetase (Q11NE6; by sequence model)
- Dechloromonas aromatica (strain RCB): panC, Pantothenate synthetase (Q47B65; by sequence model)
- Dehalococcoides mccartyi (strain ATCC BAA-2100 / JCM 16839 / KCTC 5957 / BAV1): panC, Pantothenate synthetase (A5FR69; by sequence model)
- Dehalococcoides mccartyi (strain ATCC BAA-2266 / KCTC 15142 / 195) (Dehalococcoides ethenogenes (strain 195)): panC, Pantothenate synthetase (Q3Z8B3; by sequence model)
- Dehalococcoides mccartyi (strain CBDB1): panC, Pantothenate synthetase (Q3ZXF9; by sequence model)
- Deinococcus geothermalis (strain DSM 11300 / CIP 105573 / AG-3a): panC, Pantothenate synthetase (Q1J0L2; by sequence model)
- Deinococcus radiodurans (strain ATCC 13939 / DSM 20539 / JCM 16871 / CCUG 27074 / LMG 4051 / NBRC 15346 / NCIMB 9279 / VKM B-1422 / R1): panC, Pantothenate synthetase (Q9RV66; by sequence model)
- Delftia acidovorans (strain DSM 14801 / SPH-1): panC, Pantothenate synthetase (A9BV01; by sequence model)
- Desulfatibacillum aliphaticivorans: panC, Pantothenate synthetase (B8FJ17; by sequence model)
- Desulfitobacterium hafniense (strain DSM 10664 / DCB-2): panC, Pantothenate synthetase (B8FZE0; by sequence model)
- Desulfitobacterium hafniense (strain Y51): panC, Pantothenate synthetase (Q251P2; by sequence model)
- Desulforapulum autotrophicum (strain ATCC 43914 / DSM 3382 / VKM B-1955 / HRM2) (Desulfobacterium autotrophicum): panC, Pantothenate synthetase (C0QHN3; by sequence model)
- Desulfotalea psychrophila (strain LSv54 / DSM 12343): panC, Pantothenate synthetase (Q6ALV3; by sequence model)
- Desulfovibrio desulfuricans (strain ATCC 27774 / DSM 6949 / MB): panC, Pantothenate synthetase (B8J4Q1; by sequence model)
- Dictyostelium discoideum (Social amoeba): panC, Pantoate--beta-alanine ligase (Q54I80)
- Dinoroseobacter shibae (strain DSM 16493 / NCIMB 14021 / DFL 12): panC, Pantothenate synthetase (A8LKA2; by sequence model)
- Ectopseudomonas mendocina (strain ymp) (Pseudomonas mendocina): panC, Pantothenate synthetase (A4XYC5; by sequence model)
- Edwardsiella ictaluri (strain 93-146): panC, Pantothenate synthetase (C5B9K5; by sequence model)
- Endomicrobium trichonymphae: panC, Pantothenate synthetase (B1GZJ9; by sequence model)
- Enterobacter sp. (strain 638): panC, Pantothenate synthetase (A4W6N7; by sequence model)
- Enterococcus faecalis (strain ATCC 700802 / V583): panC, Pantothenate synthetase (Q833S6; by sequence model)
- Erwinia tasmaniensis (strain DSM 17950 / CFBP 7177 / CIP 109463 / NCPPB 4357 / Et1/99): panC, Pantothenate synthetase (B2VD18; by sequence model)
- Erythrobacter litoralis (strain HTCC2594): panC, Pantothenate synthetase (Q2N659; by sequence model)
- Escherichia coli (strain 55989 / EAEC): panC, Pantothenate synthetase (B7LGJ5; by sequence model)
- Escherichia coli (strain ATCC 8739 / DSM 1576 / NBRC 3972 / NCIMB 8545 / WDCM 00012 / Crooks): panC, Pantothenate synthetase (B1IQK7; by sequence model)
- Escherichia coli (strain K12 / DH10B): panC, Pantothenate synthetase (B1XCA8; by sequence model)
- Escherichia coli (strain K12 / MC4100 / BW2952): panC, Pantothenate synthetase (C4ZRM6; by sequence model)
- Escherichia coli (strain K12): panC, Pantothenate synthetase (P31663)
- Escherichia coli (strain SE11): panC, Pantothenate synthetase (B6HZA8; by sequence model)
- Escherichia coli (strain SMS-3-5 / SECEC): panC, Pantothenate synthetase (B1LGT5; by sequence model)
- Escherichia coli (strain UTI89 / UPEC): panC, Pantothenate synthetase (Q1RG57; by sequence model)
- Escherichia coli O127:H6 (strain E2348/69 / EPEC): panC, Pantothenate synthetase (B7UII1; by sequence model)
- Escherichia coli O139:H28 (strain E24377A / ETEC): panC, Pantothenate synthetase (A7ZHM3; by sequence model)
- Escherichia coli O157:H7: panC, Pantothenate synthetase (Q8X930; by sequence model)
- Escherichia coli O157:H7 (strain EC4115 / EHEC): panC, Pantothenate synthetase (B5YZH0; by sequence model)
- Escherichia coli O17:K52:H18 (strain UMN026 / ExPEC): panC, Pantothenate synthetase (B7N803; by sequence model)
- Escherichia coli O1:K1 / APEC: panC, Pantothenate synthetase (A1A7H9; by sequence model)
- Escherichia coli O45:K1 (strain S88 / ExPEC): panC, Pantothenate synthetase (B7MBB6; by sequence model)
- Escherichia coli O6:H1 (strain CFT073 / ATCC 700928 / UPEC): panC, Pantothenate synthetase (Q8FL31; by sequence model)
- Escherichia coli O6:K15:H31 (strain 536 / UPEC): panC, Pantothenate synthetase (Q0TLJ9; by sequence model)
- Escherichia coli O7:K1 (strain IAI39 / ExPEC): panC, Pantothenate synthetase (B7NI93; by sequence model)
- Escherichia coli O8 (strain IAI1): panC, Pantothenate synthetase (B7M174; by sequence model)
- Escherichia coli O81 (strain ED1a): panC, Pantothenate synthetase (B7MNZ5; by sequence model)
- Escherichia coli O9:H4 (strain HS): panC, Pantothenate synthetase (A7ZW82; by sequence model)
- Escherichia fergusonii (strain ATCC 35469 / DSM 13698 / CCUG 18766 / IAM 14443 / JCM 21226 / LMG 7866 / NBRC 102419 / NCTC 12128 / CDC 0568-73): panC, Pantothenate synthetase (B7LW40; by sequence model)
- Exiguobacterium artemiae (strain DSM 17290 / CCUG 55495 / CIP 109462 / JCM 13490 / 255-15) (Exiguobacterium sibiricum): panC, Pantothenate synthetase (B1YHQ8; by sequence model)
- Exiguobacterium sp. (strain ATCC BAA-1283 / AT1b): panC, Pantothenate synthetase (C4L6Q1; by sequence model)
- Fervidobacterium nodosum (strain ATCC 35602 / DSM 5306 / Rt17-B1): panC, Pantothenate synthetase (A7HND1; by sequence model)
- Flavobacterium psychrophilum (strain ATCC 49511 / DSM 21280 / CIP 103535 / JIP02/86): panC, Pantothenate synthetase (A6GVV3; by sequence model)
- Francisella philomiragia subsp. philomiragia (strain ATCC 25017 / CCUG 19701 / FSC 153 / O#319-036): panC, Pantothenate synthetase (B0TXZ9; by sequence model)
- Francisella tularensis subsp. holarctica (strain FTNF002-00 / FTA): panC, Pantothenate synthetase (A7NB31; by sequence model)
- Francisella tularensis subsp. holarctica (strain LVS): panC, Pantothenate synthetase (Q2A4C7; by sequence model)
- Francisella tularensis subsp. holarctica (strain OSU18): panC, Pantothenate synthetase (Q0BMQ6; by sequence model)
- Francisella tularensis subsp. mediasiatica (strain FSC147): panC, Pantothenate synthetase (B2SFS8; by sequence model)
- Francisella tularensis subsp. novicida (strain ATCC 15482 / CCUG 33449 / U112): panC, Pantothenate synthetase (A0Q7L3; by sequence model)
- Francisella tularensis subsp. tularensis (strain FSC 198): panC, Pantothenate synthetase (Q14GL0; by sequence model)
- Francisella tularensis subsp. tularensis (strain SCHU S4 / Schu 4): panC, Pantothenate synthetase (Q5NF57; by sequence model)
- Francisella tularensis subsp. tularensis (strain WY96-3418): panC, Pantothenate synthetase (A4IWW5; by sequence model)
- Frankia alni (strain DSM 45986 / CECT 9034 / ACN14a): panC4, Pantothenate synthetase 4 (Q0RB94; by sequence model); panC3, Pantothenate synthetase 3 (Q0RC35; by sequence model); panC2, Pantothenate synthetase 2 (Q0REL2; by sequence model); panC1, Pantothenate synthetase 1 (Q0RK33; by sequence model)
- Geobacillus kaustophilus (strain HTA426): panC, Pantothenate synthetase (Q5KXX3; by sequence model)
- Geobacillus sp. (strain WCH70): panC, Pantothenate synthetase (C5D3B2; by sequence model)
- Geobacillus thermodenitrificans (strain NG80-2): panC, Pantothenate synthetase (A4IQ60; by sequence model)
- Geobacter metallireducens (strain ATCC 53774 / DSM 7210 / GS-15): panC, Pantothenate synthetase (Q39V50; by sequence model)
- Geobacter sp. (strain M21): panC, Pantothenate synthetase (C6E3N5; by sequence model)
- Geobacter sulfurreducens (strain ATCC 51573 / DSM 12127 / PCA): panC, Pantothenate synthetase (Q74CG7; by sequence model)
- Geotalea daltonii (strain DSM 22248 / JCM 15807 / FRC-32) (Geobacter daltonii): panC, Pantothenate synthetase (B9M2A2; by sequence model)
- Geotalea uraniireducens (strain Rf4) (Geobacter uraniireducens): panC, Pantothenate synthetase (A5G3A1; by sequence model)
- Gillisella ampelina (strain ATCC BAA-846 / DSM 112012 / S4) (Agrobacterium vitis): panC, Pantothenate synthetase (B9JXS2; by sequence model)
- Gloeobacter violaceus (strain ATCC 29082 / PCC 7421): panC/cmk, Bifunctional pantoate ligase/cytidylate kinase (Q7NJM6; by sequence model)
- Gluconobacter oxydans (strain 621H) (Gluconobacter suboxydans): panC, Pantothenate synthetase (Q5FQ88; by sequence model)
- Granulibacter bethesdensis (strain ATCC BAA-1260 / CGDNIH1): panC, Pantothenate synthetase (Q0BU46; by sequence model)
- Hahella chejuensis (strain KCTC 2396): panC, Pantothenate synthetase (Q2S8W2; by sequence model)
- Halalkalibacterium halodurans (strain ATCC BAA-125 / DSM 18197 / FERM 7344 / JCM 9153 / C-125) (Bacillus halodurans): panC, Pantothenate synthetase (Q9KC86; by sequence model)
- Halorhodospira halophila (strain DSM 244 / SL1) (Ectothiorhodospira halophila (strain DSM 244 / SL1)): panC, Pantothenate synthetase (A1WUU4; by sequence model)
- Helicobacter acinonychis (strain Sheeba): panC, Pantothenate synthetase (Q17Z21; by sequence model)
- Helicobacter hepaticus (strain ATCC 51449 / 3B1): panC, Pantothenate synthetase (Q7VK57; by sequence model)
- Helicobacter pylori (strain ATCC 700392 / 26695) (Campylobacter pylori): panC, Pantothenate synthetase (P56061; by sequence model)
- Helicobacter pylori (strain DSM 105292 / G27): panC, Pantothenate synthetase (B5Z6E3; by sequence model)
- Helicobacter pylori (strain HPAG1): panC, Pantothenate synthetase (Q1CVE9; by sequence model)
- Helicobacter pylori (strain J99 / ATCC 700824) (Campylobacter pylori J99): panC, Pantothenate synthetase (Q9ZN52; by sequence model)
- Helicobacter pylori (strain P12): panC, Pantothenate synthetase (B6JPA5; by sequence model)
- Helicobacter pylori (strain Shi470): panC, Pantothenate synthetase (B2UW10; by sequence model)
- Heliobacterium modesticaldum (strain ATCC 51547 / Ice1): panC, Pantothenate synthetase (B0TBP5; by sequence model)
- Herminiimonas arsenicoxydans: panC, Pantothenate synthetase (A4G3S0; by sequence model)
- Herpetosiphon aurantiacus (strain ATCC 23779 / DSM 785 / 114-95): panC, Pantothenate synthetase (A9B3W0; by sequence model)
- Hydrogenovibrio crunogenus (strain DSM 25203 / XCL-2) (Thiomicrospira crunogena): panC, Pantothenate synthetase (Q31FF6; by sequence model)
- Hyphomonas neptunium (strain ATCC 15444): panC, Pantothenate synthetase (Q0C347; by sequence model)
- Idiomarina loihiensis (strain ATCC BAA-735 / DSM 15497 / L2-TR): panC, Pantothenate synthetase (Q5QVR4; by sequence model)
- Janthinobacterium sp. (strain Marseille) (Minibacterium massiliensis): panC, Pantothenate synthetase (A6SWZ8; by sequence model)
- Klebsiella pneumoniae subsp. pneumoniae (strain ATCC 700721 / MGH 78578): panC, Pantothenate synthetase (A6T4S9; by sequence model)
- Klebsiella variicola (strain 342) (Klebsiella pneumoniae): panC, Pantothenate synthetase (B5Y1P6; by sequence model)
- Koribacter versatilis (strain Ellin345): panC, Pantothenate synthetase (Q1IHA8; by sequence model)
- Laribacter hongkongensis (strain HLHK9): panC, Pantothenate synthetase (C1D7E9; by sequence model)
- Legionella pneumophila (strain Corby): panC, Pantothenate synthetase (A5IAR4; by sequence model)
- Legionella pneumophila (strain Lens): panC, Pantothenate synthetase (Q5WTD6; by sequence model)
- Legionella pneumophila (strain Paris): panC, Pantothenate synthetase (Q5X1M7; by sequence model)
- Legionella pneumophila subsp. pneumophila (strain Philadelphia 1 / ATCC 33152 / DSM 7513): panC, Pantothenate synthetase (Q5ZS57; by sequence model)
- Leifsonia xyli subsp. xyli (strain CTCB07): panC, Pantothenate synthetase (Q6ACQ8; by sequence model)
- Leptospira biflexa serovar Patoc (strain Patoc 1 / ATCC 23582 / Paris): panC, Pantothenate synthetase (B0SS40; by sequence model)
- Leptospira biflexa serovar Patoc (strain Patoc 1 / Ames): panC, Pantothenate synthetase (B0S9F1; by sequence model)
- Leptospira borgpetersenii serovar Hardjo-bovis (strain JB197): panC, Pantothenate synthetase (Q04S98; by sequence model)
- Leptospira borgpetersenii serovar Hardjo-bovis (strain L550): panC, Pantothenate synthetase (Q050C4; by sequence model)
- Leptospira interrogans serogroup Icterohaemorrhagiae serovar Lai (strain 56601): panC, Pantothenate synthetase (Q8F394; by sequence model)
- Leptospira interrogans serogroup Icterohaemorrhagiae serovar copenhageni (strain Fiocruz L1-130): panC, Pantothenate synthetase (Q72SD0; by sequence model)
- Leptothrix cholodnii (strain ATCC 51168 / LMG 8142 / SP-6) (Leptothrix discophora (strain SP-6)): panC, Pantothenate synthetase (B1Y4K7; by sequence model)
- Listeria innocua serovar 6a (strain ATCC BAA-680 / CLIP 11262): panC, Pantothenate synthetase (Q92AA7; by sequence model)
- Listeria monocytogenes serotype 4a (strain HCC23): panC, Pantothenate synthetase (B8DC25; by sequence model)
- Listeria monocytogenes serotype 4b (strain CLIP80459): panC, Pantothenate synthetase (C1KWK1; by sequence model)
- Listeria monocytogenes serotype 4b (strain F2365): panC, Pantothenate synthetase (Q71YB4; by sequence model)
- Listeria monocytogenes serovar 1/2a (strain ATCC BAA-679 / EGD-e): panC, Pantothenate synthetase (Q8Y602; by sequence model)
